Reaction: adenosine 3',5'-bisphosphate (MNXM1103458) + Heparin (MNXM727241) = 3'-phosphoadenylyl sulfate (MNXM1104555) + N-desulfoheparin (MNXM739062)
Not balanced or not checked.

The same reaction in each source database:
- ModelSEED: 3-phosphoadenylylsulfate + Heparamine = Adenosine 3-5-bisphosphate + Heparin

Names: 3'-Phosphoadenylylsulfate:N-desulfoheparin N-sulfotransferase; [heparan sulfate]-glucosamine N-sulfotransferase
EC numbers: 2.8.2.8 ([heparan sulfate]-glucosamine N-sulfotransferase)
Source identifiers: ModelSEED rxn06101
MetaNetX MNXR151511
